A drug

## Properties
  Component: Meloxicam, Rizatriptan benzoate

## Efficacy
  Antimigraine

The drug described above: Meloxicam and rizatriptan benzoate
KEGG drug D13056
Also called: Symbravo (TN)

## Products
  SYMBRAVO (Axsome Therapeutics)

## Classification
  New drug approvals in the USA [br08319.html] > New molecular entities and new therapeutic biological products

## Comment
  Product: D13056<US>

## Cross-references
  PubChem: 505917329
